Organism: Saccharomyces cerevisiae S288C

Components:
CDC20 (APC/C activator protein CDC20, UniProt P26309)
BUB3 (Spindle assembly checkpoint protein BUB3, UniProt P26449)
MAD2 (Mitotic spindle checkpoint component MAD2, UniProt P40958)
MAD3 (Spindle assembly checkpoint component MAD3, UniProt P47074)

Evidence: physical interaction evidence used in manual assertion (ECO:0000353); intact:EBI-1271142
References: PMID 15879521, PMID 17038540, PMID 28920074

Complex: Mitotic checkpoint complex, MAD2-MAD3-BUB3-CDC20
Complex Portal accession: CPX-963
Also called: MCC complex

Acts at the spindle checkpoint in a surveillance mechanism that mediates a delay in the onset of anaphase until all chromosomes are properly attached to the mitotic or meiotic spindle by inhibiting the anaphase-promoting complex (CPX-760), an E3 ubquitin ligase complex required for onset of anaphase. The Mitotic checkpoint complex is a more potent inhibitor of the APC/C than Mad2-Cdc20 alone (CPX-962).

Gene Ontology: mitotic checkpoint complex (GO:0033597); anaphase-promoting complex binding (GO:0010997); mitotic spindle assembly checkpoint (GO:0007094); enzyme inhibitor activity (GO:0004857)